Canonical nuclear factor kappa B (NFKB) signaling
Do Multiple Nuclear Factor Kappa B Activation Mechanisms Explain Its Varied Effects in the Heart?. Rajesh Kumar, et al. Ochsner J. 2013 Spring;13(1):157-165. PMC3603179, Figure 1

Canonical nuclear factor kappa B (NF-κB) signaling. In the canonical pathway, phosphorylation of IκB kinase α/β by mitogen-activated protein kinase (MAPK) is followed by phosphorylation of IκB-α that occurs in an inactive complex with p50/p65. Phosphorylated IκB-α is released and degraded in the cytoplasm. The active heterodimer of p50/p65 enters the nucleus to regulate expression of multiple genes. IκB, inhibitory kappa B; IKK, inhibitory kappa B kinase; P, phosphorylation.

Text mining of the figure suggests these Homo sapiens genes: MAPK12, MAPK11, CHUK, IKBKB, MAPK10, MAPK14, MAPK8, MAPK1, MAPK13, IKBKG, MAPK9, MAPK3
